UPC2 regulon
Saccharomyces cerevisiae S288C, Gene Ontology annotations (SGD)

Regulator gene: S000002621, Upc2p

Activated targets (7):
- ERG11 (S000001049), sterol 14-demethylase: target of positive regulation of transcription by RNA polymerase II, genetic interaction, during or as part of positive regulation of filamentous growth of a population of unicellular organisms in response to starvation, PMID 26448198
- NCP1 (S000001084), NADPH--hemoprotein reductase: target of positive regulation of transcription by RNA polymerase II, genetic interaction, during or as part of positive regulation of filamentous growth of a population of unicellular organisms in response to starvation, PMID 26448198
- FLO11 (S000001458), Flo11p: target of positive regulation of transcription by RNA polymerase II, genetic interaction, during or as part of positive regulation of filamentous growth of a population of unicellular organisms in response to starvation, PMID 26448198; target of positive regulation of transcription by RNA polymerase II, mutant phenotype, during or as part of positive regulation of filamentous growth of a population of unicellular organisms in response to starvation, PMID 26448198
- PRR2 (S000002373), serine/threonine protein kinase PRR2: target of positive regulation of transcription by RNA polymerase II, genetic interaction, during or as part of positive regulation of filamentous growth of a population of unicellular organisms in response to starvation, PMID 26448198; target of positive regulation of transcription by RNA polymerase II, mutant phenotype, during or as part of positive regulation of filamentous growth of a population of unicellular organisms in response to starvation, PMID 26448198
- FHN1 (S000003363), Fhn1p: target of positive regulation of transcription by RNA polymerase II, genetic interaction, during or as part of positive regulation of filamentous growth of a population of unicellular organisms in response to starvation, PMID 26448198; target of positive regulation of transcription by RNA polymerase II, mutant phenotype, during or as part of positive regulation of filamentous growth of a population of unicellular organisms in response to starvation, PMID 26448198
- ERG3 (S000004046), C-5 sterol desaturase: target of positive regulation of transcription by RNA polymerase II, genetic interaction, during or as part of positive regulation of filamentous growth of a population of unicellular organisms in response to starvation, PMID 26448198
- NPR1 (S000005127), serine/threonine protein kinase NPR1: target of positive regulation of transcription by RNA polymerase II, genetic interaction, during or as part of positive regulation of filamentous growth of a population of unicellular organisms in response to starvation, PMID 26448198; target of positive regulation of transcription by RNA polymerase II, mutant phenotype, during or as part of positive regulation of filamentous growth of a population of unicellular organisms in response to starvation, PMID 26448198
